Pathway figure: Working hypothesis for the mechanism of action of glycine in PG-PS-induced arthritis in the rat
Paper: Dietary Glycine Prevents Peptidoglycan Polysaccharide-Induced Reactive Arthritis in the Rat: Role for Glycine-Gated Chloride Channel. Xiangli Li, et al. Infect Immun. 2001 Sep;69(9):5883-5891. PMC98707, F8

Caption: Working hypothesis for the mechanism of action of glycine in PG-PS-induced arthritis in the rat. PG-PS from gram-positive bacteria plays an important role in the etiology of arthritis. It is proposed that PG-PS stimulates CD14 and TLR2, resulting in increases in intracellular calcium. This stimulates NADPH oxidase and generates superoxide, which activates NF-κB, leading to TNF-α production. Glycine (GLY) blunts PG-PS-induced increases in [Ca2+]i, an effect reversed by low concentrations of strychnine or depletion of chloride. The inhibition of superoxide production and TNF-α generation by glycine is most likely due to blunting of the intracellular calcium signaling pathway. These data are consistent with the hypothesis that glycine activates a glycine receptor, leading to influx of chloride which hyperpolarizes the macrophage membrane and decreases the opening time of voltage-dependent calcium channels. In vivo treatment with glycine blocks PG-PS-induced arthritis most likely via a similar mechanism.
